Automatic matches of the figure's words to Homo sapiens gene names (unchecked): TLR2, TLR8, TLR6, TLR5, TLR10, TLR9, TLR4, TLR3, TLR7, CD14, MYD88, TICAM2, TIRAP, TOLLIP, TAB2, TICAM1, TAB1, TRAF6, PPARA

Caption: The figure shows transcripts significantly downregulated (green symbols) or upregulated (red) in the Toll-like Receptor Signaling pathway, as described by Ingenuity Pathways Analysis software. The pathway as a whole was significantly regulated (-log (p) = 1.63).
Paper: Assessing the role of toll-like receptor in isolated, standard and enriched housing conditions. Tahani K. Alshammari, et al. PLoS One. 2019;14(10):e0222818. PMC6812767, F8
Pathway figure: Assessing the role of toll-like receptor in isolated, standard and enriched housing conditions
